Ligand: COLEC12
Organism: Homo sapiens
Protein name: Collectin-12

Receptors in cell-cell communication lists:
LAIR1 (Leukocyte-associated immunoglobulin-like receptor 1): listed by ConnectomeDB2025; PMID 34260887
PILRA (Paired immunoglobulin-like type 2 receptor alpha): listed by ConnectomeDB2025; PMID 22396535